Data on one enzyme class from the literature (BRENDA)
Reaction: L-2-Hydroxyphytanate + O2 = 2-oxophytanate + H2O2
Natural substrates and products in Rattus norvegicus: L-2-hydroxyphytanate + O2 -> 2-oxophytanate + H2O2 [Vamecq 1988, Draye 1987, Wanders 1994]
Inhibitors (-) in Rattus norvegicus: L-2-Hydroxyisocaproate [Draye 1987]
KM in Rattus norvegicus: 0.15 mM for L-2-Hydroxyphytanate [Draye 1987]
Localisation in Rattus norvegicus: peroxisome [Vamecq 1988, Draye 1987, Wanders 1994]
Source tissue in Rattus norvegicus: kidney (cortex) [Vamecq 1988, Draye 1987]; kidney (no activity in the medulla) [Vamecq 1988]; liver (no activity) [Vamecq 1988, Draye 1987]; no activity in brain, cerebellum, skeletal muscle, heart or jejunal mucosa [Vamecq 1988, Draye 1987]; kidney (weak activity in medulla) [Draye 1987]; no activity in spleen and lung [Draye 1987]; liver [Wanders 1994]
pH optimum in Rattus norvegicus: 8.5 [Draye 1987]
pH range in Rattus norvegicus: 7-9.5 (pH 7.0: about 45% of maximal activity, pH 9.5: about 80% of maximal activity) [Draye 1987]
Natural substrates and products in Homo sapiens: L-2-hydroxyphytanate + O2 -> 2-oxophytanate + H2O2 (deficiency in patients with Zellweger syndrome, which lack morphologically distinguishable peroxisomes) [Wanders 1994]
Substrates and products in Homo sapiens: L-2-hydroxyphytanate + O2 -> 2-oxophytanate + H2O2 [Wanders 1994]
Localisation in Homo sapiens: peroxisome [Wanders 1994]
Source tissue in Homo sapiens: liver [Wanders 1994]

Enzyme: EC 1.1.3.27: hydroxyphytanate oxidase.
Class: Oxidoreductases > Acting on the CH-OH group of donors > With oxygen as acceptor
Synonyms: L-2-hydroxyphytanic acid oxidase
Protein in Rattus norvegicus: studied in [Vamecq 1988, Draye 1987, Wanders 1994]
Protein in Homo sapiens: studied in [Wanders 1994]

References:
[Vamecq 1988] Vamecq, J.; Draye, J.P. The enzymatic and mass spectrometric identification of 2-oxophytanic acid, a product of the peroxisomal oxidation of l-2-hydroxyphytanic acid (1988), Biomed. Environ. Mass Spectrom., 15, 345-351.
[Draye 1987] Draye, J.P.; van Hoof, F.; de Hoffmann, E.; Vamecq, J. Peroxisomal oxidation of L-2-hydroxyphytanic acid in rat kidney cortex (1987), Eur. J. Biochem., 167, 573-578.
[Wanders 1994] Wanders, R.J.A.; van Roermund, C.W.T.; Schor, D.S.M.; ten Brink, H.J.; Jakobs, C. 2-Hydroxyphytanic acid oxidase activity in rat and human liver and its deficiency in the Zellweger syndrome (1994), Biochim. Biophys. Acta, 1227, 177-182.